A drug

Properties
* Formula: C28H31N3O6
* Exact mass: 505.2213
* Mol weight: 505.56

Efficacy
* Vasodilator

This drug is Hepronicate (JAN/INN).
KEGG drug D01882
Also called: Megrin (TN)

Classification
* Therapeutic category of drugs in Japan > 2  Agents affecting individual organs > 21  Cardiovascular agents > 217  Vasodilators > 2172  Peripheral artery dilators
* Risk category of Japanese OTC drugs > Third-class OTC drugs > Inorganic and organic chemicals > Hepronicate
* Rx-to-OTC switch list in Japan [br08314.html]

Comment
* Nicotinic acid derivative
* Therapeutic category: 2172
* Product: D01882<JP>

Cross-references
* CAS: 7237-81-2
* PubChem: 7848944
* ChEBI: 31668
* LigandBox: D01882
* NIKKAJI: J3.424J
